EC 5.1.3.18, GDP-mannose 3,5-epimerase (SABIO-RK enzyme)
Other names: GDP-mannose 3,5-epimerase; GDP-D-mannose:GDP-L-galactose epimerase; guanosine 5'-diphosphate D-mannose:guanosine 5'-diphosphate L-galactose epimerase
Class: Isomerases > Racemases and epimerases > Acting on carbohydrates and derivatives

Reactions measured:
- GDPmannose <-> GDP-L-galactose
- GDP-D-mannose <-> GDP-L-galactose